notoginsenoside R1
Danio rerio, Comparative Toxicogenomics Database, MeSH C072936

Effects on cell and tissue processes:
- notoginsenoside R1 results in increased positive regulation of angiogenesis, in Torso, Blood Vessels (PMID 25533511)
